microRNA: hsa-miR-490-5p
Species: Mus musculus
Database: miRTarBase
Content: experimentally tested microRNA to target interactions; genes are those of the organism named

Weak evidence from HITS-CLIP聽, PMID 24038734 (1):
Map4
